Organism: Escherichia coli K-12 MG1655
Source: RegulonDB 14.5
Location: 4053869-4058034, reverse strand
Promoter sequences: the transcription start is the capital letter

Genes in order:
1. glnA (b3870): glutamine synthetase
2. glnZ (b4836): small regulatory RNA GlnZ
3. glnL (b3869): protein histidine kinase NtrB
4. glnG (b3868): DNA-binding transcriptional dual regulator NtrC

Transcription units:
- glnL, glnG; activated by [2Fe-2S] cluster. Weak evidence, PMID 37026477.
- glnA, glnZ, from promoter glnAp1 (sigma70), start -188 from glnA, sequence gcataaaaagggttatccaaaggtcattgcaccaacatggtgcttaatgtttccattgaaGcactatattggtgcaacatt; activated by CRP-cyclic-AMP; repressed by NtrC-Pasp; ends at a mapped terminator. Strong evidence, PMID 2865194, 32571968.
- glnA, glnZ, from promoter glnAp2 (sigma54), start -73 from glnA, sequence gcatgataacgccttttaggggcaatttaaaagttggcacagatttcgctttatctttttTacggcgacacggccaaaata; activated by NtrC phosphorylated dimer, Fis; repressed by CRP-cyclic-AMP; ends at a mapped terminator. Strong evidence, PMID 2865194, 3304660, 32571968, 2871943, 271609.
- glnA, glnZ, glnL, glnG, from promoter glnAp1 (sigma70), start -188 from glnA, sequence gcataaaaagggttatccaaaggtcattgcaccaacatggtgcttaatgtttccattgaaGcactatattggtgcaacatt; activated by CRP-cyclic-AMP; repressed by NtrC-Pasp. Weak evidence, PMID 2882477, 21272324.
- glnL, glnG, from promoter glnLp (sigma70), start -32 from glnL, sequence ttttctccgtcaattctctgatgcttcgcgctttttatccgtaaaaagctataatgcactAaaatggtgcaacctgttcag; repressed by NtrC phosphorylated dimer. Weak evidence, PMID 2882477, 6131062, 6148334.
- glnA, glnZ, glnL, glnG, from promoter glnAp2 (sigma54), start -73 from glnA, sequence gcatgataacgccttttaggggcaatttaaaagttggcacagatttcgctttatctttttTacggcgacacggccaaaata; activated by NtrC phosphorylated dimer, Fis; repressed by CRP-cyclic-AMP. Weak evidence, PMID 2882477, 2574599, 2904147, 3304660, 2571609, 2865194, 21272324, 2871943.

Operon: glnAZLG
